Kinetic measurements of one enzymatic reaction
Escherichia coli: tartronate-semialdehyde synthase (EC 4.1.1.47), gcl (P0AEP7). Source: Glyoxylate carboligase lacks the canonical active site glutamate of thiamine-dependent enzymes (PMID 18176558).
  - forward direction; cofactor Mg2+, FAD, Thiamine diphosphate; rate law Michaelis-Menten; recombinant; 22 °C; kcat/Km(Glyoxylate) 2.1e+04 M^-1 s^-1, concentration(Mg2+) 0.001 M, Km(Glyoxylate) 0.0009 ± 0.0004 M, kcat 18.9 ± 2.7 s^-1, concentration(Thiamine diphosphate) 0.0001 M, specific enz. activity 0.0002917 ± 4.167e-05 mol s^-1 g^-1
  - forward direction; cofactor Thiamine diphosphate, Mg2+, FAD
  - forward direction; cofactor Mg2+, Thiamine diphosphate, FAD
Escherichia coli: tartronate-semialdehyde synthase (EC 4.1.1.47), gcl (P0AEP7). Source: Glyoxylate carboligase: a unique thiamin diphosphate- dependent enzyme that can cycle between the 4'-aminopyrimidinium and 1',4'-iminopyrimidine tautomeric forms in the absence of the conserved glutamate (PMID 22970650).
  - forward direction; cofactor Mg2+, Thiamine diphosphate, FAD
  - forward direction; cofactor FAD, Mg2+, Thiamine diphosphate
  - forward direction; cofactor Thiamine diphosphate, Mg2+, FAD
  - forward direction; cofactor FAD, Thiamine diphosphate, Mg2+
  - forward direction; cofactor Thiamine diphosphate, FAD, Mg2+
  values for wildtype, 22.0 °C: kcat/Km(Glyoxylate) 2.1e+04 M^-1 s^-1
  values for mutant I393A, 22.0 °C: kcat/Km(Glyoxylate) 2060 M^-1 s^-1
  values for mutant I393V, 22.0 °C: kcat/Km(Glyoxylate) 650 M^-1 s^-1
  values for mutant L478A, 22.0 °C: kcat/Km(Glyoxylate) 1790 M^-1 s^-1
  values for mutant I479V, 22.0 °C: kcat/Km(Glyoxylate) 580 M^-1 s^-1
Escherichia coli: tartronate-semialdehyde synthase (EC 4.1.1.47), gcl (P0AEP7). Source: Glyoxylate carboligase of Escherichia coli: some properties of the enzyme (PMID 5328735).
  - forward direction; cofactor FAD; rate law Michaelis-Menten; 30 °C; Km(FAD) 1.9e-07 to 2.1e-07 M, concentration(unknown compound) 0.05 mg/ml, concentration(Glyoxylate) 3e-05 M
  - forward direction; cofactor FAD; rate law Michaelis-Menten; 30 °C; Km(FAD) 2.4e-07 M, concentration(Glyoxylate) 3e-05 M, concentration(unknown compound) 0.05 mg/ml

Reaction: 2 Glyoxylate <-> CO2 + 2-Hydroxy-3-oxopropanoate (SABIO-RK)